MNXR120232: reaction in the MetaNetX namespace

Reaction: 2-Dehydro-D-glucose = D-glucosone
Mass and charge balanced.

The same reaction in each source database:
- MetaCyc RXN-16611: D-glucosone => 2-dehydro-D-glucopyranose
- ModelSEED rxn43172: D-glucosone = 2-Dehydro-D-glucose
